TRNA modification in Geobacter sp. (strain M21)

Class: tRNA modification

Member: tRNA-cytidine(32) 2-sulfurtransferase, gene ttcA (GM21_0629), UniProt C6E087, EC 2.8.1.-
  cytidine(32) in tRNA + S-sulfanyl-L-cysteinyl-[cysteine desulfurase] + AH2 + ATP => 2-thiocytidine(32) in tRNA + L-cysteinyl-[cysteine desulfurase] + A + AMP + diphosphate + H(+) [RHEA:57048]
  Cofactors: Mg(2+), [4Fe-4S] cluster
  Location: Cytoplasm
  Function: Catalyzes the ATP-dependent 2-thiolation of cytidine in position 32 of tRNA, to form 2-thiocytidine (s(2)C32). The sulfur atoms are provided by the cysteine/cysteine desulfurase (IscS) system.
  Evidence for the pathway: by sequence model
